Organism: Mus musculus
Source: MouseCyc (gene list; steps from MetaCyc)

Steps:
1. L-lysine + 2-oxoglutarate + NADPH + H+ => H2O + NADP+ + L-saccharopine (EC 1.5.1.8)
2. L-saccharopine + H2O + NAD+ => L-glutamate + (S)-2-amino-6-oxohexanoate + NADH + H+ (EC 1.5.1.9)
3. H2O + (S)-2-amino-6-oxohexanoate + NAD+ => 2 H+ + L-2-aminoadipate + NADH (EC 1.2.1.31)
4. L-2-aminoadipate + 2-oxoglutarate => L-glutamate + 2-oxoadipate (EC 2.6.1.39)
5. 2-oxoadipate + NAD+ + coenzyme A => CO2 + NADH + glutaryl-CoA (EC 1.2.1)

Genes (4): Aass, Sccpdh, Aadat, Ogdh

This is the pathway lysine degradation II

Identifier: LYSINE-DEG1-PWY
Synonyms: lysine degradation I
Pathway class: L-lysine Degradation
Part of: superpathway of L-lysine degradation
Linked pathways: glutaryl-CoA -> glutaryl-CoA degradation
Expected taxonomic range: Eukaryota
References: PMID 1909881, 23141293, 12126930, 16491085, 11477096, 10775527, 19932104

Summary (from the reference record of this pathway):
Background

L-lysine is an essential amino acid in humans. It is required for protein synthesis, enzyme catalysis, and L-carnitine biosynthesis. The first two steps of this lysine catabolic pathway mirror the terminal steps of lysine biosynthesis in lower eukaryotes. L-lysine is converted to L-saccharopine in the first step, and this pathway is also referred to as the saccharopine pathway. In higher eukaryotes, this mitochondrial pathway is the primary pathway for lysine catabolism in most tissues. L-lysine may also be catabolized via L-pipecolate in an alternate pathway in some tissues [PMID 19932104].

About this Pathway

The first two reactions are catalyzed by bifunctional α-aminoadipic semialdehyde synthase, mitochondrial which possesses both lysine-ketoglutarate reductase and saccharopine dehydrogenase activities [PMID 10775527]. The nitrogen atom of (S)-2-amino-6-oxohexanoate is derived from the ε amino group of L-lysine. In the next step of the pathway, (S)-2-amino-6-oxohexanoate is converted to L-2-aminoadipate by α-aminoadipic semialdehyde dehydrogenase [PMID 16491085]. The enzyme kynurenine/alpha-aminoadipate aminotransferase then transaminates L-2-aminoadipate to 2-oxoadipate [PMID 12126930].

Mitochondrial probable 2-oxoglutarate dehydrogenase E1 component DHKTD1 is one of two known isoforms of the E1 subunit of the 2-ketoglutarate dehydrogenase complex. The 2-ketoglutarate dehydrogenase complex catalyzes the decarboxylation of 2-oxoglutarate to succinyl-CoA within the TCA cycle III (animals) [PMID 11477096]. The probable 2-oxoglutarate dehydrogenase E1 component DHKTD1 may mediate the decarboxylation of 2-oxoadipate to glutaryl-CoA in the last step of this pathway [PMID 23141293].
